Complex: Dynein complex
Species: Rattus norvegicus
Database: CORUM
Description: Cytoplasmic dynein is involved in functions as diverse as spindle-pole organization and nuclear migration during mitosis, the positioning and functioning of the endoplasmic reticulum, the Golgi apparatus, and the nucleus, and also the minus-end-directed transport of vesicles, including endosomes and lysosomes, along microtubules and retrograde axonal transport in neurons (PMID:16440056).
Synonyms: Cytoplasmic dynein complex
Functions: locomotion; movement of cell or subcellular component; multicellular organismal movement; protein binding; cytoskeleton-dependent intracellular transport; endocytosis; cytoplasm
Purification: affinity chromatography technologies; cosedimentation; coimmunoprecipitation
Reference: PMID 9790665

Subunits (9):
- Dnaja1 (DnaJ heat shock protein family (Hsp40) member A1): DnaJ homolog subfamily A member 1
- Dync1h1 (dynein cytoplasmic 1 heavy chain 1): Cytoplasmic dynein 1 heavy chain 1
- Dync1i1 (dynein cytoplasmic 1 intermediate chain 1): Cytoplasmic dynein 1 intermediate chain 1
- Dync1i2 (dynein cytoplasmic 1 intermediate chain 2): Cytoplasmic dynein 1 intermediate chain 2
- Dync1li1 (dynein cytoplasmic 1 light intermediate chain 1): Cytoplasmic dynein 1 light intermediate chain 1
- Dync2h1 (dynein cytoplasmic 2 heavy chain 1): Cytoplasmic dynein 2 heavy chain 1
- Dynll1 (dynein light chain LC8-type 1): Dynein light chain 1, cytoplasmic
- Dynlrb1 (dynein light chain roadblock-type 1): Dynein light chain roadblock-type 1
- Dynlt1 (dynein light chain Tctex-type 1): Dynein light chain Tctex-type 1
